Ortholog: aftiphilin
KEGG ortholog K25218
Symbol: AFTPH

[Functional classification]
* KEGG Orthology (KO) > Brite Hierarchies > Protein families: genetic information processing > Membrane trafficking
* Membrane trafficking > Endosome - Golgi transport > Others > Aftiphilin/p200/gamma-synergin complex

[Genes in model organisms]
* Homo sapiens (human): AFTPH
* Mus musculus (house mouse): Aftph
* Caenorhabditis elegans (nematode): Y45G5AM.9
* Rattus norvegicus (rat): Aftph
* Danio rerio (zebrafish): aftpha

[Cross-references]
* GO: 0030276

[References]
* Mattera R et al. Definition of the consensus motif recognized by gamma-adaptin ear domains. J Biol Chem 279:8018-28 (2004) doi:10.1074/jbc.M311873200
